Pathway: chorismate biosynthesis
Organism: Polynucleobacter necessarius subsp. necessarius (strain STIR1)

Class: Metabolic intermediate biosynthesis

Sub-pathway: chorismate from D-erythrose 4-phosphate and phosphoenolpyruvate
Step 3 of 7: 3-dehydroquinate dehydratase, gene aroQ (Pnec_0231), UniProt B1XT51, EC 4.2.1.10
  3-dehydroquinate = 3-dehydroshikimate + H2O [RHEA:21096]
  Evidence for the pathway: by sequence model
Step 7 of 7: Chorismate synthase, gene aroC (Pnec_0871), UniProt B1XUP3, EC 4.2.3.5
  5-O-(1-carboxyvinyl)-3-phosphoshikimate = chorismate + phosphate [RHEA:21020]
  Cofactors: FMNH2
  Evidence for the pathway: by sequence model
